Possible Homo sapiens genes, matched automatically to the figure's text: FZD5, FZD7, FZD9, FZD2, FZD3, FZD1, FZD4, FZD6, FZD8, FZD10, SFRP2

Caption: CAFs act on the Wnt pathway to promote tumor development. DNA damage caused by chemotherapy may result in CAF production of Wnt16B and SFRP2. Wnt16B promotes tumor growth via activation of the canonical pathway in cancer cells, which reduces treatment sensitivity. SFRP2 acts as a synergistic effector. SFRP2 may also participate in non-canonical pathways, such as angiogenesis, which indirectly promotes tumor development. CAFs, cancer-associated fibroblasts; Fzd, Frizzled; SFRP2, stable free radical polymerization 2.
Paper: Wnt/β-catenin signaling: Causes and treatment targets of drug resistance in colorectal cancer. Gui-Xian Zhu, et al. Mol Med Rep. 2021 Feb;23(2):105. PMC7723170, F3
Pathway figure: CAFs act on the Wnt pathway to promote tumor development
